Daily Rice Bran Consumption for 6 Months Influences Serum Glucagon-Like Peptide 2 and Metabolite Profiles without Differences in Trace Elements and Heavy Metals in Weaning Nicaraguan Infants at 12 Months of Age
Daily Rice Bran Consumption for 6 Months Influences Serum Glucagon-Like Peptide 2 and Metabolite Profiles without Differences in Trace Elements and Heavy Metals in Weaning Nicaraguan Infants at 12 Months of Age. Luis E Zambrana, et al. Curr Dev Nutr. 2021 Sep;5(9):nzab101. PMC8421236, F2

Cytoscape network analysis of serum lipid and amino acid metabolites in RB-fed infants at 12 mo compared with the control group at 12 mo. (A) Pathway-specific network visualization for serum lipid metabolites. (B) Pathway-specific network visualization for serum amino acid metabolites. Scores < or >1 represent PESs that indicate that the pathway contains ≥1 metabolites with statistically significant fold-differences between the RB group and control at 12 mo compared with all other pathways within the matrix. Red nodes indicate significant increased difference (P < 0.05) between the RB and the control groups, with a metabolite ratio of ≥1. Light red nodes indicate narrowly missed statistical increase cutoffs for significance (0.05 < P < 0.10) between the RB and control groups. Blue nodes indicate significant decrease differences (P < 0.05) between the RB and the control groups, with a metabolite ratio of <1. Light-blue nodes indicate narrowly missed statistical decrease cutoffs for significance (0.05 < P < 0.10) between the RB and control groups, and black nodes indicate nonsignificant differences between the RB and control groups. Each metabolite is represented as a node extending from a central submetabolic pathway node, also identified as the PES. The central hexagon is the super metabolic pathway. PES, pathway enrichment score; RB, rice bran. SAM, S-adenosyl methionine. *Indicates dual identification from RB food metabolome.

Automatic matches of the figure's words to Homo sapiens gene names (unchecked): PC, CAP2, ACY1
